MIR4758 (Homo sapiens): relations recorded in Comparative Toxicogenomics Database

MIR4758 is affected by Aflatoxin B2 alpha [PMID 30157460]; benzo[a]pyrene [PMID 30157460]; benzo[e]pyrene [PMID 30157460]; decabromodiphenyl ether [PMID 34166751]; methapyrilene [PMID 30157460].